ginsenoside Ro
Mus musculus, Comparative Toxicogenomics Database, MeSH C064378

Ginsenoside Ro results in increased phosphorylation of protein:
- Gsk3b (PMID 32535096)

Ginsenoside Ro results in increased secretion of protein:
- Lpl (PMID 8988629)

Interactions in context:
- [Xiao-Ke-An results in increased abundance of ginsenoside Ro] which results in decreased activity of DPP4 protein (PMID 32535096)

Effects on cell and tissue processes:
- [ginsenoside Ro results in decreased fat cell differentiation] which results in decreased lipid droplet formation, in 3T3-L1 Cells (PMID 32535096)
- [ginsenoside Ro affects glycolipid metabolic process] which results in decreased abundance of Cholesterol, in 3T3-L1 Cells (PMID 32535096)
- [ginsenoside Ro affects glycolipid metabolic process] which results in decreased abundance of Triglycerides, in 3T3-L1 Cells (PMID 32535096)
